Antimicrobial mechanism of theaflavins: They target 1-deoxy-D-xylulose 5-phosphate reductoisomerase, the key enzyme of the MEP terpenoid biosynthetic pathway
Antimicrobial mechanism of theaflavins: They target 1-deoxy-D-xylulose 5-phosphate reductoisomerase, the key enzyme of the MEP terpenoid biosynthetic pathway. Xian Hui, et al. Sci Rep. 2016;6:38945. PMC5150241, F1

. The first committed step of the MEP terpenoid biosynthetic pathway and its inhibitors.

Text mining of the figure suggests these Homo sapiens genes: DECR1, MUC7, MCOLN1, CTSL, NLN, GNAS
